Metabolic pathway of complex sphingolipids in budding yeast Saccharomyces cerevisiae
Biological Importance of Complex Sphingolipids and Their Structural Diversity in Budding Yeast Saccharomyces cerevisiae. Motohiro Tani, et al. Int J Mol Sci. 2024 Nov;25(22). PMC11594620, F1

Metabolic pathway of complex sphingolipids in budding yeast Saccharomyces cerevisiae. The pathways and proteins responsible for the biosynthesis and degradation of sphingolipids are shown. Orm1 and Orm2 are involved in the inhibition of the activity of serine palmitoyltranferase (SPT). The transport of de novo synthesized ceramides (Cers) from the ER to the Golgi apparatus is required for complex sphingolipid biosynthesis, and vesicular transport-dependent and -independent Cer transport systems exist. The biosynthesis of myriocin, australifungin, and aureobasidin A inhibits SPT, Cer synthases, and IPC synthases, respectively. Solid arrows indicate a single metabolic step. Dotted arrow indicates that there are two or more metabolic steps. Cer, ceramide; DHS, dihydrosphingosine; LCB, long-chain base; IPC, inositol phosphorylceramide; MIPC, mannosylinositol phosphorylceramide; M(IP)2C, mannosyldiinositol phosphorylceramide

Automatic matches of the figure's words to Homo sapiens gene names (unchecked): ORM1, ORM2, CSH1
